RALBP1 (Homo sapiens): relations recorded in PhosphoSitePlus

RALBP1 has its phosphorylation controlled by PRKCA [PMID 16087181, 17706599, 23312004].
RALBP1 has its state changed by PRKCA [PMID 16087181, 17706599, 23312004].